MNXR177691: RXN0-5262.c

Reaction: dimethyl sulfide (MNXM444) + H2O (WATER) = dimethyl sulfoxide (MNXM745) + 2 e(-) (MNXM861)
Not balanced or not checked.
Compounds:
- dimethyl sulfide (MNXM444; chebi:17437), C2H6S, charge 0, SMILES CSC
- H2O (WATER; mnx:WATER), H2O, charge 0, SMILES [H]O[H]
- dimethyl sulfoxide (MNXM745; chebi:28262), C2H6OS, charge 0, SMILES CS(C)=O
- e(-) (MNXM861; chebi:10545)

The same reaction in each source database:
- ModelSEED rxn26267 (RXN0-5262.c): 2 H+ + DMSO + 2 e- = H2O + Methyl sulfide
